Glycine biosynthesis in Stutzerimonas stutzeri (strain A1501) (Pseudomonas stutzeri)

Class: Amino-acid biosynthesis

Sub-pathway: glycine from L-serine
Step 1 of 1: Serine hydroxymethyltransferase, gene glyA (PST_0940), UniProt A4VI36, EC 2.1.2.1
  (6R)-5,10-methylene-5,6,7,8-tetrahydrofolate + glycine + H2O = (6S)-5,6,7,8-tetrahydrofolate + L-serine [RHEA:15481]
  Cofactors: pyridoxal 5'-phosphate
  Location: Cytoplasm
  Function: Catalyzes the reversible interconversion of serine and glycine with tetrahydrofolate (THF) serving as the one-carbon carrier. This reaction serves as the major source of one-carbon groups required for the biosynthesis of purines, thymidylate, methionine, and other important biomolecules. Also exhibits THF-independent aldolase activity toward beta-hydroxyamino acids, producing glycine and aldehydes, via a retro-aldol mechanism.
  Evidence for the pathway: by sequence model
